RHEA:81623: L-lysine + glyoxylate = 6-amino-2-oxohexanoate + glycine

Left side:
- L-lysine [L-lysinium(1+)]: CHEBI:32551; formula C6H15N2O2, charge 1; SMILES [NH3+]CCCC[C@H]([NH3+])C(=O)[O-]
- glyoxylate: CHEBI:36655; formula C2HO3, charge -1; SMILES O=CC(=O)[O-]
Right side:
- 6-amino-2-oxohexanoate [6-amino-2-oxohexanoic acid zwitterion]: CHEBI:58183; formula C6H11NO3, charge 0; SMILES [NH3+]CCCCC(=O)C(=O)[O-]
- glycine [glycine zwitterion]: CHEBI:57305; formula C2H5NO2, charge 0; SMILES [NH3+]CC(=O)[O-]
Reaction SMILES (left to right): [NH3+]CCCC[C@H]([NH3+])C(=O)[O-].[H]C(=O)C(=O)[O-]>>[NH3+]CCCCC(=O)C(=O)[O-].[NH3+]CC(=O)[O-]
Status: approved, chemically balanced.
Specific form of: an L-alpha-amino acid + glyoxylate = a 2-oxocarboxylate + glycine (RHEA:81619)

Literature: PMID:38593075
